MNXR102751: PI4P3K 16 0 20 4

Reaction: Pail4p hs 16 0 20 4 (MNXM147569) + ATP (MNXM3) = Pail34p hs 16 0 20 4 (MNXM148397) + ADP (MNXM40333)
Not balanced or not checked.
Compounds:
- Pail4p hs 16 0 20 4 (MNXM147569; biggM:pail4p_hs_16_0_20_4)
- ATP (MNXM3; chebi:30616), C10H12N5O13P3, charge -4, SMILES NC1=NC=NC2=C1N=CN2[C@@H]1O[C@H](COP(=O)([O-])OP(=O)([O-])OP(=O)([O-])[O-])[C@@H](O)[C@H]1O
- Pail34p hs 16 0 20 4 (MNXM148397; biggM:pail34p_hs_16_0_20_4)
- ADP (MNXM40333; chebi:456216), C10H12N5O10P2, charge -3, SMILES NC1=NC=NC2=C1N=CN2[C@@H]1O[C@H](COP(=O)([O-])OP(=O)([O-])[O-])[C@@H](O)[C@H]1O

The same reaction in each source database:
- BiGG PI4P3K_16_0_20_4 (PI4P3K 16 0 20 4): ADP C10H12N5O10P2 + H+ + Pail34p hs 16 0 20 4[c] = ATP C10H12N5O13P3 + Pail4p hs 16 0 20 4[c]
